Target: PLCZ1
Organism: Homo sapiens
Identifier: Q86YW0
Protein name: 1-phosphatidylinositol 4,5-bisphosphate phosphodiesterase zeta-1

Regulation collected from pathway and interaction resources:
Binding partners, no direction known: ITPR1 [KEGG, Wang]; PRKCA [KEGG, Wang]

Intercellular roles and location: intracellular, receptor